Organism: Mus musculus
Source: miRTarBase
Content: experimentally tested microRNA to target interactions; genes are those of the organism named

Weak evidence from HITS-CLIP, PMID 21258322 (12):
- Armc2 (armadillo repeat containing 2)
- Chrna2 (cholinergic receptor nicotinic alpha 2 subunit)
- Ly6g6d (lymphocyte antigen 6 family member G6D)
- Matcap1 (microtubule associated tyrosine carboxypeptidase 1)
- Mllt11 (myeloid/lymphoid or mixed-lineage leukemia; translocated to, 11)
- Padi2 (peptidyl arginine deiminase, type II)
- Pla2r1 (phospholipase A2 receptor 1)
- Slc1a7 (solute carrier family 1 (glutamate transporter), member 7)
- Thap1 (THAP domain containing, apoptosis associated protein 1)
- Tmem69 (transmembrane protein 69)
- Vldlr (very low density lipoprotein receptor)
- Xpo7 (exportin 7)

Weak evidence from HITS-CLIP, PMID 23142080 (1):
Ccsap

Weak evidence from HITS-CLIP, PMID 25083871 (5):
D630023F18Rik Fam161b Il18r1 Plekha2 Sorcs1

microRNA: mmu-miR-876-3p
